Organism: Mus musculus
Source: PhosphoSitePlus regulatory sites

Modified sites with a known effect (1):
- T898 phosphorylation: SDPSGHLtGMVGTAL | domain Pkinase | process: transcription, induced | PMID 36273589

Protein: Eif2ak4 (eukaryotic translation initiation factor 2 alpha kinase 4)
Protein type: EC 2.7.11.1; KINASE; Kinase, protein; Protein kinase, Other; Protein kinase, Ser/Thr (non-receptor); Translation
UniProt: Q9QZ05
